(Gal)1(*)2 (cpd21673) in ModelSEED biochemistry

KEGG G10534

Formed in:
- UDP-galactose <=> UDP + (Gal)1(*)2 (rxn39653)
Consumed in:
- H2O + (Gal)1(*)2 <=> Galactose (rxn39649)